Mir501 (MGI:MGI:3629949)
GO-CAM causal activity model. Organism: Mus musculus.

Annotated activities:
- Mir501 acts causally upstream of or within sensory perception of sound [PMID 23646144]
- Mir501 acts causally upstream of or within long-term synaptic potentiation [PMID 25858512]
- Mir501 acts causally upstream of or within cellular response to lipopolysaccharide [PMID 21247879]